Category: Subcortical maternal complex
Organism: Homo sapiens
Source: HGNC, mainclass

Members (4):
1. KHDC3L, NLRP5, OOEP, TLE6